Organism: Deinococcus radiodurans (strain ATCC 13939 / DSM 20539 / JCM 16871 / CCUG 27074 / LMG 4051 / NBRC 15346 / NCIMB 9279 / VKM B-1422 / R1)

Sub-pathway: N-acetyl-alpha-D-glucosamine 1-phosphate from alpha-D-glucosamine 6-phosphate (route II)
Step 2 of 2: Bifunctional protein GlmU, gene glmU (DR_0808), UniProt Q9RW61, EC 2.7.7.23, 2.3.1.157
  alpha-D-glucosamine 1-phosphate + acetyl-CoA = N-acetyl-alpha-D-glucosamine 1-phosphate + CoA + H(+) [RHEA:13725]
  N-acetyl-alpha-D-glucosamine 1-phosphate + UTP + H(+) = UDP-N-acetyl-alpha-D-glucosamine + diphosphate [RHEA:13509]
  Cofactors: Mg(2+)
  Location: Cytoplasm
  Evidence for the pathway: by sequence model

Sub-pathway: UDP-N-acetyl-alpha-D-glucosamine from N-acetyl-alpha-D-glucosamine 1-phosphate
Step 1 of 1: Bifunctional protein GlmU, gene glmU (DR_0808), UniProt Q9RW61, EC 2.7.7.23, 2.3.1.157
  alpha-D-glucosamine 1-phosphate + acetyl-CoA = N-acetyl-alpha-D-glucosamine 1-phosphate + CoA + H(+) [RHEA:13725]
  N-acetyl-alpha-D-glucosamine 1-phosphate + UTP + H(+) = UDP-N-acetyl-alpha-D-glucosamine + diphosphate [RHEA:13509]
  Cofactors: Mg(2+)
  Location: Cytoplasm
  Evidence for the pathway: by sequence model

Pathway: UDP-N-acetyl-alpha-D-glucosamine biosynthesis (nucleotide-sugar biosynthesis) in Deinococcus radiodurans (strain ATCC 13939 / DSM 20539 / JCM 16871 / CCUG 27074 / LMG 4051 / NBRC 15346 / NCIMB 9279 / VKM B-1422 / R1).
